Compound: Proflavine
KEGG compound C11181

[Properties]
Formula: C13H11N3
Exact mass: 209.0953
Mol weight: 209.25

[Cross-references]
CAS: 92-62-6
PubChem: 13362
ChEBI: 8452
PDB-CCD: PRL[PDBj]
NIKKAJI: J3.930F
